Curated chemical-gene interactions, Comparative Toxicogenomics Database
Organism: organism not stated

Interactions in context:
- the compound binds to and results in decreased activity of HCRTR1 protein (PMID 16357203, 19656173, 20667500)

Compound: 1-(2-methylbenzoxazol-6-yl)-3-(1,5)naphthyridin-4-yl urea (MeSH C420062)
